Prontosil
KEGG compound C07573
Also called: Sulfamidochrysoidine; Prontosil rubrum

Properties:
* Formula: C12H13N5O2S
* Exact mass: 291.0790
* Mol weight: 291.33

Pathways:
* Sulfonamide derivatives - overview (map07055)

Comment:
* Same as: D08542

Cross-references:
* CAS: 103-12-8
* PubChem: 9776
* ChEBI: 8464
* J-GLOBAL: J8.625H
